TRNA-queuosine biosynthesis in Aeromonas hydrophila subsp. hydrophila (strain ATCC 7966 / DSM 30187 / BCRC 13018 / CCUG 14551 / JCM 1027 / KCTC 2358 / NCIMB 9240 / NCTC 8049)

Class: tRNA modification

Member: S-adenosylmethionine:tRNA ribosyltransferase-isomerase, gene queA (AHA_1734), UniProt A0KJ19, EC 2.4.99.17
  7-aminomethyl-7-carbaguanosine(34) in tRNA + S-adenosyl-L-methionine = epoxyqueuosine(34) in tRNA + adenine + L-methionine + 2 H(+) [RHEA:32155]
  Location: Cytoplasm
  Function: Transfers and isomerizes the ribose moiety from AdoMet to the 7-aminomethyl group of 7-deazaguanine (preQ1-tRNA) to give epoxyqueuosine (oQ-tRNA).
  Evidence for the pathway: by sequence model
Member: Queuine tRNA-ribosyltransferase, gene tgt (AHA_1735), UniProt A0KJ20, EC 2.4.2.29
  7-aminomethyl-7-carbaguanine + guanosine(34) in tRNA = 7-aminomethyl-7-carbaguanosine(34) in tRNA + guanine [RHEA:24104]
  Cofactors: Zn(2+)
  Function: Catalyzes the base-exchange of a guanine (G) residue with the queuine precursor 7-aminomethyl-7-deazaguanine (PreQ1) at position 34 (anticodon wobble position) in tRNAs with GU(N) anticodons (tRNA-Asp, -Asn, -His and -Tyr). Catalysis occurs through a double-displacement mechanism. The nucleophile active site attacks the C1' of nucleotide 34 to detach the guanine base from the RNA, forming a covalent enzyme-RNA intermediate. The proton acceptor active site deprotonates the incoming PreQ1, allowing a nucleophilic attack on the C1' of the ribose to form the product. After dissociation, two additional enzymatic reactions on the tRNA convert PreQ1 to queuine (Q), resulting in the hypermodified nucleoside queuosine (7-(((4,5-cis-dihydroxy-2-cyclopenten-1-yl)amino)methyl)-7-deazaguanosine).
  Evidence for the pathway: by sequence model
